SynGO synapse annotation of Hip1r
GO-CAM causal activity model. Organism: Rattus norvegicus.
Rationale: Fig.2: "Knockdown of HIP1R expression suppresses dendrite growth and spine formation" Fig.3: "Over-expression of HIP1R enhances dendritic growth and spine formation" Fig.4: "HIP1R knockdown decreases dynamics and density of dendritic filopodia" Fig.6: "Amplitude and frequency of miniature excitatory post-synaptic current (mEPSC), but not miniature inhibitory post-synaptic current (mIPSC), are reduced in HIP1R-knockeddown neurons" Fig.7: "Transfection of mouse HIP1R rescues the dendrite growth defects in HIP1R-knockeddown neurons. (A) A schematic illustration showing mouse full-length and several truncated forms of HIP1R cDNA in the myc-tagged expressing vector" Note: the effect of Huntingtin-interacting protein-1-related protein; HIP1R on postsynapse organization may be a downstream consequence of the role of this protein in clathrin-mediated endocytosis or actin dynamics. This is however not shown at that detail in the experiments in this paper nor in other publications at the moment of this writing.. Experimental description: - "We used mouse HIP1R homologous cDNA vectors for expression and rescue experiments." - "we investigated HIP1R function in cultured rat hippocampal neurons using an shRNA knockdown approach"
Gene products: Hip1r

Annotated activities:
1. activity of Hip1r [RNAi, cell-based assay, confocal microscopy, over expression analysis, patch-clamp recording: PMID 28663723]
   part of: postsynapse organization (occurs in glutamatergic synapse (part of hippocampal formation)) [PMID 28663723]